Myo1g: innate immunity interactions
Curated in InnateDB. Organism: Mus musculus.

Stat4 interacts with Myo1g (transcriptional regulation; Myo1g dna). chromatin immunoprecipitation array, CD4-positive helper T cell, PMID 19710469